Signaling by Choriogonadotropin
Organism: Homo sapiens
Source: CellPhoneDB v5

Ligand -> receptor pairs (+ joins subunits):
CGA+FSHB -> FSHR (ligand-receptor)
CGA+TSHB -> TSHR (ligand-receptor)
CGA+LHB -> LHCGR (ligand-receptor)
CGB1+CGA -> LHCGR (ligand-receptor)
CGB2+CGA -> LHCGR (ligand-receptor)
CGB3+CGA -> LHCGR (ligand-receptor)
CGB7+CGA -> LHCGR (ligand-receptor)

Ligand-side genes: CGA (Glycoprotein hormones alpha chain); CGB1 (Choriogonadotropin subunit beta variant 1); CGB2 (Choriogonadotropin subunit beta variant 2); CGB3 (Choriogonadotropin subunit beta 3); CGB7 (Choriogonadotropin subunit beta 7); FSHB (Follitropin subunit beta); LHB (Lutropin subunit beta); TSHB (Thyrotropin subunit beta)
Receptor genes: FSHR (Follicle-stimulating hormone receptor); LHCGR (Lutropin-choriogonadotropic hormone receptor); TSHR (Thyrotropin receptor)